D-galactose detoxification

Organism: Arabidopsis thaliana
Source: AraCyc PMN 17

Reaction steps:
1. α-D-galactopyranose + ATP <=> H+ + α-D-galactose 1-phosphate + ADP (EC 2.7.1.6; GALACTOKIN-RXN)
   enzyme: galactokinase, encoded by AGK1 (AT3G06580); evidence: PMID 9225860, 19509290. Note: Galactokinase is the first committed enzyme of the Leloir pathway of D-galactose metabolism (galactose degradation I (Leloir pathway)). It allows the conversion of galactose into galactose-1-phosphate. Galactose-1-phosphate is known to be interfere with the metabolism of D-hexoses and is a possible cause of galactose toxicity in plants; it has therefore been proposed that galactokinase plays an important role in the regulation of hexose metabolism. The Arabidopsis thaliana AGK1 gene was shown to complement a Saccharomyces cerevisiae Δgal1 galactokinase mutant [PMID 9225860] and its direct activit has been demonstrated in vitro [PMID 19509290].
2. H+ + α-D-galactose 1-phosphate + UTP => UDP-α-D-galactose + pyrophosphate (EC 2.7.7.64, 2.7.7.10; UTPHEXPURIDYLYLTRANS-RXN)
   enzyme: UDP-D-galactose pyrophosphorylase, encoded by AT5G52560; evidence: PMID 16757173, 19509290. Note: USP is a UDP-sugar pyrophosphorylase with a broad substrate specificity [PMID 16757173, 17341835]. Therefore it is likely to participate in several related nucleotide sugar salvage pathways. It may also contribute to the de novo biosynthesis of UDP-GlcA via the UDP-α-D-glucuronate biosynthesis (from myo-inositol) pathway [PMID 16757173]. In one study, it was shown to have a preference for α-D-glucuronate 1-phosphate in the forward direction and UDP-α-D-glucuronate in the reverse direction in vitro. The enzyme also had a strict preference for UTP as a nucleotide donor and required Mn2+ or Mg2+ but did not function with Ca2+ [PMID 16757173]. There is some disagreement about whether the enzyme acts on β-L-arabinose 1-phosphate and α-D-xylose 1-phosphate at physiologically relevant levels [PMID 16757173, 17341835]. There was also no direct characterization of the ability of USP to act on α-D-galacturonate 1-phosphate (GalA-1-P), however, if purified recombinant USP is added to a reaction mixture containing the products of GalAK, including GalA-1-P, then UDP-α-D-galacturonate is formed [PMID 19509290]. Expression analysis indicates that USP transcripts are present in Arabidopsis seedlings, rosettes, and inflorescences and UDP-glucuronate pyrophosphorylase activity can also be detected in these organs and tissues although it cannot be conclusively attributed to USP [PMID 16757173].
   enzyme: UTP:galactose-1-phosphate uridylyltransferase, encoded by AT5G18200; evidence: PMID 16519510
   enzyme: UDP-N-acetylglucosamine diphosphorylase 2, encoded by AT2G35020; evidence: PMID 20557289. Note: UDP-N-acetylglucosamine (UDP-GlcNAc) is an essential precursor for glycoprotein and glycolipid biosynthesis in plants and it can also serve as a regulatory modification on signaling proteins. This enzyme, GlcNAc1pUT2, is capable of synthesizing UDP-N-acetyl-α-D-glucosamine (UDP-GlcNAc) from UTP and N-acetyl-α-D-glucosamine 1-phosphate in vitro [PMID 20557289]. It can also catalyze the reverse reaction using UDP-GlcNAc and the less common 4-epimer, UDP-N-acetyl-D-galactosamine (UDP-GalNAc) [PMID 20557289]. In addition, unlike the related protein GlcNAc1pUT1, this enzyme can also act on α-D-glucopyranose 1-phosphate.
3. UDP-α-D-galactose <=> UDP-α-D-glucose (EC 5.1.3.2; UDPGLUCEPIM-RXN)
   enzyme: UDP-glucose 4-epimerase, encoded by UGE1 (AT1G12780.1); inhibited by NADH, UDP-α-D-glucuronate (competitive), UDP-L-arabinose (competitive), UDP (competitive), GTP
   enzyme: UDP-glucose 4-epimerase, encoded by UGE3 (AT1G63180.1), AT3G28530
   enzyme: galactokinase, encoded by AGK1 (AT3G06580); evidence: PMID 9225860, 19509290. Note: Galactokinase is the first committed enzyme of the Leloir pathway of D-galactose metabolism (galactose degradation I (Leloir pathway)). It allows the conversion of galactose into galactose-1-phosphate. Galactose-1-phosphate is known to be interfere with the metabolism of D-hexoses and is a possible cause of galactose toxicity in plants; it has therefore been proposed that galactokinase plays an important role in the regulation of hexose metabolism. The Arabidopsis thaliana AGK1 gene was shown to complement a Saccharomyces cerevisiae Δgal1 galactokinase mutant [PMID 9225860] and its direct activit has been demonstrated in vitro [PMID 19509290].

Genes (10): GALK, USP, AT5G18200, GlcNAc1pUT2, UGE1, UGE3, AT3G28530, RHD1, UGE5, UGE2

Identifier: PWY-3821
Pathway class: Detoxification
References: PMID 12419184, 15134748, 9225860

Summary:
Supporting evidence for this pathway in Arabidopsis thaliana col: This pathway is on the list of Accept-If-Predicted Pathways (AIPP) generated for the COMET project, which includes pathways that are present widely throughout the plant kingdom. The AIPP list contains pathways that are automatically accepted if they are predicted for any plant species database. However, AIPP pathways are not automatically imported into databases if they are not predicted by the Pathologic program. Summary from MetaCyc: Free α-D-galactopyranose and its derivatives are toxic to plants even at low concentrations. This has been shown to be due to the inhibition of glucose incorporation into cellulose, which in turn results in an inhibition of elongation and growth. The molecular basis of galactose toxicity is unclear. Feeding inhibitory concentrations of external galactose to intact roots is linked to an increase in α-D-galactose 1-phosphate but a decrease of UDP-α-D-galactose. It was shown that galactose-1-phosphate can act as a competitive inhibitor of EC 2.7.7.9, thereby inhibiting the formation of UDP-α-D-glucose, a precursor of cellulose biosynthesis (note that it was subsequently argued that the concentration of galactose-1-phosphate used in the experiment is unlikely to be physiological [PMID 9225860]. Other studies using galactose-resistant cell lines proposed that UDP-α-D-galactose is the main toxic metabolite (resistant lines were characterized by increased levels of EC 5.1.3.2). Irrespective of the exact mode of toxicity, plants must exercise a tight control over the levels of free galactose and its phosphorylated derivatives. Although galactose degradation is often understood to occur via the transfer of the UDP moiety of UDP-α-D-glucose to α-D-galactose 1-phosphate to form UDP-α-D-galactose (Leloir pathway, see D-galactose degradation I (Leloir pathway)), the degradation of galactose has also been shown to occur in plants via the conversion of α-D-galactose 1-phosphate to UDP-α-D-galactose by an uridyltransferase, using UTP as uridine diphosphate source. The uridylation of α-D-galactose 1-phosphate is followed by the epimerization of UDP-α-D-galactose into UDP-α-D-glucose, which is thought to play a central role as 'branch point' metabolite (formation of glucose-1-phosphate for energy needs, synthesis of transportable sucrose, or cell-wall synthesis in developing seedlings).
